Rett Syndrome, Atypical
Organism: Homo sapiens
Source: DisGeNet, disease

Members (6):
CDKL5, FOXG1, GABBR2, MECP2, NTNG1, STXBP1